N(2)-(1-hydroxy-2-oxoethyl)-GTP (cpd38117) in ModelSEED biochemistry

formula C12H14N5O16P3, charge -4; SMILES O=CC(O)N=C1[N-]C(=O)c2ncn([C@@H]3O[C@H](COP(=O)([O-])OP(=O)([O-])OP(=O)([O-])[O-])[C@@H](O)[C@H]3O)c2[NH2+]1; InChIKey FSMWPHKAXWGPDN-VXSOYKKHSA-J

ChEBI 141571

Consumed in:
- N(2)-(1-hydroxy-2-oxoethyl)-GTP => GTP + Glyoxal (rxn54248)
- H2O + N(2)-(1-hydroxy-2-oxoethyl)-GTP => GTP + H+ + Glycolate (rxn54255)